EC 6.2.1.26: O-succinylbenzoate-CoA ligase (BRENDA)
Reaction: ATP + 2-succinylbenzoate + CoA = AMP + diphosphate + 4-(2-carboxyphenyl)-4-oxobutanoyl-CoA
Class: Ligases > Forming carbon-sulfur bonds > Acid-thiol ligases
Synonyms: AAE14, acyl-activating enzyme 14, MenE, O-succinylbenzoate-CoA synthase, o-succinylbenzoate-CoA synthetase, o-succinylbenzoyl-CoA synthetase, o-succinylbenzoyl-coenzyme A ligase, o-succinylbenzoyl-coenzyme A synthetase, OSB-CoA ligase, OSB-CoA synthetase, OSB:CoA ligase, synthetase, o-succinylbenzoyl coenzyme A
BRENDA pathways: vitamin K metabolism
KEGG pathways: Biosynthesis of secondary metabolites; Ubiquinone and other terpenoid-quinone biosynthesis
MetaCyc pathways: 2-carboxy-1,4-naphthoquinol biosynthesis

Meganathan, R.; Bentley, R. Menaquinone (vitamin K2) biosynthesis: conversion of o-succinylbenzoic acid to 1,4-dihydroxy-2-naphthoic acid by Mycobacterium phlei enzymes (1979), J. Bacteriol., 140, 92-98.
Organisms: Mycolicibacterium phlei
Substrates and products: ATP + 2-succinylbenzoate + CoA -> AMP + diphosphate + 2-succinylbenzoyl-CoA (product: the o-succinylbenzoyl-CoA derivative is rather unstable, under a variety of conditions it is converted to a spirodilactone form of o-succinylbenzoate)

Kolkmann, R.; Leistner, E. 4-(2'-Carboxyphenyl)-4-oxobutyryl coenzyme A ester, an intermediate in vitamin K2 (menaquinone) biosynthesis (1987), Z. Naturforsch. C, 42, 1207-1214.
Organisms: Escherichia coli, Mycolicibacterium phlei
Substrates and products: ATP + 2-succinylbenzoate + CoA -> AMP + diphosphate + 2-succinylbenzoyl-CoA [Escherichia coli, Mycolicibacterium phlei]

Heide, L.; Leistner, E. Enzymatic synthesis of the coenzyme A ester of o-succinylbenzoic acid, an intermediate in menaquinone (vitamin K2) biosynthesis (1981), FEBS Lett., 128, 201-204.
Organisms: Mycolicibacterium phlei
Natural substrates and products: ATP + 2-succinylbenzoate + CoA -> AMP + diphosphate + 2-succinylbenzoyl-CoA (o-succinylbenzoyl-CoA is an intermediate in menaquinone (vitamin K2) biosynthesis)
Substrates and products: ATP + 2-succinylbenzoate + CoA -> AMP + diphosphate + 2-succinylbenzoyl-CoA

Shaw, D.J.; Robinson, E.C.; Meganathan, R.; Bentley, R.; Guest, J.R. Recombinent plasmids containing menaquinone biosynthetic genes of Escherichia coli (1983), FEMS Microbiol. Lett., 17, 63-67.
Organisms: Escherichia coli
Natural substrates and products: ATP + 2-succinylbenzoate + CoA -> AMP + diphosphate + 2-succinylbenzoyl-CoA (o-succinylbenzoyl-CoA is an intermediate in menaquinone (vitamin K2) biosynthesis)
Substrates and products: ATP + 2-succinylbenzoate + CoA -> AMP + diphosphate + 2-succinylbenzoyl-CoA
Cloning: isolation of two CoE1-men+ hybrid plasmids, one of which contains the entire menD gene. Alignment of the genetic and restriction site maps of the men region and the amplification of menaquinone biosynthetic enzyme activities in plasmid-carrying strains

Heide, L.; Arendt, S.; Leistner, E. Enzymatic synthesis, characterization, and metabolism of the coenzyme A ester of o-succinylbenzoic acid, an intermediate in menaquinone (vitamin K2) biosynthesis (1982), J. Biol. Chem., 257, 7396-7400.
Organisms: Mycolicibacterium phlei
Natural substrates and products: ATP + 2-succinylbenzoate + CoA -> AMP + diphosphate + 2-succinylbenzoyl-CoA (o-succinylbenzoyl-CoA is an intermediate in menaquinone (vitamin K2) biosynthesis)
Substrates and products: ATP + 2-succinylbenzoate + CoA -> AMP + diphosphate + 2-succinylbenzoyl-CoA (product: the o-succinylbenzoyl conenzyme A ester is unstable at alkaline and neutral pH, but is fairly stable under acid conditions)

Johnson, T.W.; Naithani, S.; Stewart, C.Jr.; Zybailov, B.; Jones, A.D.; Golbeck, J.H.; Chitnis, P.R. The menD and menE homologs code for 2-succinyl-6-hydroxyl-2,4-cyclohexadiene-1-carboxylate synthase and O-succinylbenzoic acid-CoA synthase in the phylloquinone biosynthetic pathway of Synechocystis sp. PCC 6803 (2003), Biochim. Biophys. Acta, 1557, 67-76.
Organisms: Synechocystis sp.
Substrates and products: ATP + 2-succinylbenzoate + CoA -> AMP + diphosphate + 2-succinylbenzoyl-CoA
Organism: PCC 6803

Siewecke, H.J.; Leistner, E. O-Succinylbenzoate:coenzyme A ligase, an enzyme involved in menaquinone (vitamin K2) biosynthesis displays braod specificity (1991), Z. Naturforsch. C, 46, 585-590.
Organisms: Mycolicibacterium phlei
Natural substrates and products: ATP + 2-succinylbenzoate + CoA -> AMP + diphosphate + 2-succinylbenzoyl-CoA (o-succinylbenzoyl-CoA is an intermediate in menaquinone (vitamin K2) biosynthesis)
Substrates and products: ATP + 2-succinylbenzoate + CoA -> AMP + diphosphate + 2-succinylbenzoyl-CoA (product: incubation of the purified enzyme at different pH values gives a varying ratio of o-succinylbenzoyl-CoA to o-succinylbenzoyl-diCoA. No formation of o-succinylbenzoyl-2-CoA. No formation of ADP); ATP + 2-succinylbenzoate + dephospho-CoA -> AMP + 2-succinylbenzoyldephospho-CoA + diphosphate (96% of the activity with CoA); ATP + benzoylpropionic acid + CoA -> AMP + benzoylpropionyl-CoA + diphosphate (21.6% of the activity with o-succinylbenzoate); ATP + o-malonylbenzoate + CoA -> AMP + o-malonylbenzoyl-CoA + diphosphate (11.6% of the activity with o-succinylnemzoate); CTP + o-succinylbenzoate + CoA -> CMP + diphosphate + o-succinylbenzoyl-CoA (13.5% of the activity with ATP); GTP + o-succinylbenzoate + CoA -> GMP + diphosphate + o-succinylbenzoyl-CoA (13.4% of the activity with ATP); ITP + o-succinylbenzoate + CoA -> IMP + diphosphate + o-succinylbenzoyl-CoA (10.9% of the activity with ATP); TTP + o-succinylbenzoate + CoA -> TMP + diphosphate + o-succinylbenzoyl-CoA (12.1% of the activity with ATP); UTP + o-succinylbenzoate + CoA -> UMP + diphosphate + o-succinylbenzoyl-CoA (12.3% of the activity with ATP)
Metals and ions: Ca2+ (8% of the activation with Mg2+); Co2+ (63% of the activation with Mg2+); Cu2+ (7% of the activation with Mg2+); Mg2+ (activation); Mn2+ (36% of the activation with Mg2+); Ni2+ (46% of the activation with Mg2+)
KM: 0.0165 mM for CoA (pH 7.2, 30°C); 0.1481 mM for o-succinylbenzoate (pH 7.2, 30°C); 0.4 mM for ATP (mutant enzyme H341A)
Specific activity: 0.00084 µmol/min/mg
Molecular weight: 28000 Da (gel filtration)
pH optimum: 7.3
Temperature optimum: 38 °C
pI: 4.9 (isoelectric focusing)

Bhattacharyya, D.K.; Kwon, O.; Meganathan, R. Vitamin K2 (menaquinone) biosynthesis in Escherichia coli: evidence for the presence of an essential histidine residue in o-succinylbenzoyl coenzyme A synthetase (1997), J. Bacteriol., 179, 6061-6065.
Organisms: Escherichia coli
Substrates and products: ATP + 2-succinylbenzoate + CoA -> AMP + diphosphate + 2-succinylbenzoyl-CoA; His341 plays an important role in catalysis since it is probably involved in the binding of ATP to the enzyme
Inhibitors (-): diethylpyrocarbonate (inactivation follows pseudo-first-order kinetics with a second-order rate constant of 0.00092 /min *microM, partial protection from inactivation by either o-succinylbenzoic acid, ATP, or ATP plus Mg2+ while inactivation is completely prevented by the presence of the combination of ATP, Mg2+ and o-succinylbenzoate)
KM: 0.0735 mM for ATP (native enzyme)
Variants: H341A (mutant enzyme loses 65% of ist activity and the Km-value for ATP increases 5.4fold)

Kwon, O.; Bhattacharyya, D.K.; Meganathan, R. Menaquinone (vitamin K2) biosynthesis: overexpression, purification, and properties of o-succinylbenzoyl-coenzyme A synthetase from Escherichia coli (1996), J. Bacteriol., 178, 6778-6781.
Organisms: Escherichia coli
Natural substrates and products: ATP + 2-succinylbenzoate + CoA -> AMP + diphosphate + 2-succinylbenzoyl-CoA (o-succinylbenzoyl-CoA is an intermediate in menaquinone (vitamin K2) biosynthesis)
Substrates and products: ATP + 2-succinylbenzoate + CoA -> AMP + diphosphate + 2-succinylbenzoyl-CoA (product: o-succinylbenzoyl-CoA is a highly unstable compound which spontaneously converts to o-succinylbenzoate-spirolactone in absence of 1,4-dihydroxy-2-naphthoic acid synthase); no activity with: o-malonylbenzoic acid, benzoylpropionic acid, benzoic acid, o-acetylbenzoic acid, phthalic acid and p-coumaric acid
Metals and ions: Ca2+ (0.5 mM, 1 mM or 5 mM, approximately twofold higher activity than the control); Co2+ (at 0.5 mM or 1.0 mM, 4fold increase in activity, 2fold increase in activity at 5 mM); K+ (0.5 mM, 1 mM or 5 mM, approximately twofold higher activity than the control); Mg2+ (maximal activation at 1 mM Mg2+, 6fold); Mn2+ (at 0.5 mM or 1.0 mM, 4fold increase in activity, 2fold increase in activity at 5 mM); Na+ (0.5 mM, 1 mM or 5 mM, approximately twofold higher activity than the control); Zn2+ (0.5 mM, 1 mM or 5 mM, approximately twofold higher activity than the control)
Inhibitors (-): Fe2+; Hg2+; Mg2+ (above 1 mM)
KM: 0.016 mM for o-succinylbenzoate; 0.0735 mM for ATP; 0.36 mM for CoA
Specific activity: 3.2 µmol/min/mg
Subunits: tetramer (4 * 49000, SDS-PAGE)
Molecular weight: 49000 Da (4 * 49000, SDS-PAGE); 185000 Da (gel filtration)
pH optimum: 7.5-8
pH range: 6.5-8.5 (pH 6.5: 55% of maximal activity, pH 8.5: 80% of maximnal activity)
Temperature optimum: 30-40 °C

Tian, Y.; Suk, D.H.; Cai, F.; Crich, D.; Mesecar, A.D. Bacillus anthracis o-succinylbenzoyl-CoA synthetase: reaction kinetics and a novel inhibitor mimicking its reaction intermediate (2008), Biochemistry, 47, 12434-12447.
Organisms: Bacillus anthracis
Protein: menE (Q81K97) (gene menE)
Reaction and mechanism: ATP + 2-succinylbenzoate + CoA = AMP + diphosphate + 4-(2-carboxyphenyl)-4-oxobutanoyl-CoA (kinetic ordered bi uni uni bi ping-pong mechanism)
Natural substrates and products: ATP + 2-succinylbenzoate + CoA -> AMP + diphosphate + 2-succinylbenzoyl-CoA (ATP-dependent condensation of o-succinylbenzoate, and CoA to form o-succinylbenzoyl-CoA, the fourth step of the menaquinone biosynthetic pathway in Bacillus anthracis)
Substrates and products: 4-[2-(trifluoromethyl)phenyl]-4-oxobutyric acid + CoA -> AMP + diphosphate + 4-[2-(trifluoromethyl)phenyl]-4-oxobutyryl-CoA (a substrate analogue, 100fold less active than 2-succinylbenzoate); ATP + 2-succinylbenzoate + CoA -> AMP + diphosphate + 2-succinylbenzoyl-CoA (substrate specificity and binding structure, overview)
Cofactors: ATP
Metals and ions: Mg2+
Activators (+): CoA (CoA, the last substrate to bind, strongly activates the first half-reaction after the first round of turnover, by CoA stabilizing conformations of the enzyme in the F form, which slowly isomerize back to the E form)
Inhibitors (-): 5'-O-{N-[2-(trifluoromethyl)phenyl]-4-oxobutyl}adenosine sulfonamide (i.e. TFMP-butyl-AMS, a reaction intermediate analogue of 2-succinylbenzoate-AMP, uncompetitive versus CoA and a mixed-type versus ATP and 2-succinylbenzoate); AMP (competitive versus ATP, mixed-type versus 2-succinylbenzoate); benzoyl-CoA (competitive versus CoA); inhibitor design studies, overvew
Ki: 0.0052 mM for 5'-O-(N-[2-(trifluoromethyl)phenyl]-4-oxobutyl)adenosine sulfonamide (pH 7.5, 21°C, versus ATP, recombinant enzyme); 0.0056 mM for 5'-O-(N-[2-(trifluoromethyl)phenyl]-4-oxobutyl)adenosine sulfonamide (pH 7.5, 21°C, versus 2-succinylbenzoate, recombinant enzyme); 0.0089 mM for 5'-O-(N-[2-(trifluoromethyl)phenyl]-4-oxobutyl)adenosine sulfonamide (pH 7.5, 21°C, versus CoA, recombinant enzyme); 3 mM for benzoyl-CoA (pH 7.5, 21°C, versus CoA, recombinant enzyme); 3.6 mM for AMP (pH 7.5, 21°C, versus ATP, recombinant enzyme); 4.6 mM for AMP (pH 7.5, 21°C, versus 2-succinylbenzoate, recombinant enzyme)
KM: pre-steady-state and steady-state kinetic studies, overview; 0.0219 mM for 2-succinylbenzoate (pH 7.5, 21°C, recombinant His-tagged enzyme); 0.0268 mM for ATP (pH 7.5, 21°C, recombinant His-tagged enzyme); 0.304 mM for CoA (pH 7.5, 21°C, recombinant His-tagged enzyme)
kcat: 2.62 s-1 for ATP (pH 7.5, 21°C, recombinant His-tagged enzyme); 2.62 s-1 for CoA (pH 7.5, 21°C, recombinant His-tagged enzyme); 2.62 s-1 for 2-succinylbenzoate (pH 7.5, 21°C, recombinant His-tagged enzyme)
pH optimum: 7.5 (assay at)
Temperature optimum: 21 °C (assay at)
Cloning: gene menE, DNA and amino acid sequence determination and analysis, expression of the His6-tagged enzyme in Escherichia coli strain BL21(DE3)
Purification: recombinant His-tagged enzyme from Escherichia coli strain BL21(DE3) by nickel affinity and hydrophobic interaction chromatography
Application: drug development (the enzyme is a potential target for the discovery of antibiotics)
Names used: o-succinylbenzoyl-CoA synthetase; OSB-CoA synthetase

Kim, H.U.; van Oostende, C.; Basset, G.J.; Browse, J. The AAE14 gene encodes the Arabidopsis o-succinylbenzoyl-CoA ligase that is essential for phylloquinone synthesis and photosystem-I function (2008), Plant J., 54, 272-283.
Organisms: Arabidopsis thaliana
Protein: AAE14 (Q8VYJ1) (gene AAE14)
Natural substrates and products: ATP + 2-succinylbenzoate + CoA -> AMP + diphosphate + 2-succinylbenzoyl-CoA (OSB-CoA ligase acts in phylloquinone synthesis, pathway for phylloquinone synthesis, overview)
Substrates and products: ATP + 2-succinylbenzoate + CoA -> AMP + diphosphate + 2-succinylbenzoyl-CoA
Cofactors: ATP
Metals and ions: Mg2+
Localisation: chloroplast; chloroplast stroma
Source tissue: leaf; seedling
Variants: identification of three aae14 mutant alleles by reverse genetics, that are seedling lethal, and show no detectable phylloquinon, phenotype, overview. Weak expression of an AAE14 transgene in mutant Arabidopsis thaliana plants, controlled by the uninduced XVE promoter, results in chlorotic, slow-growing plants that accumulate phylloquinone. Inducing the XVE promoter in these plants, or expressing an AAE14 transgene under the control of the CaMV 35S promoter, led to full complementation of the mutant phenotype, aae14-mutant plants are also able to synthesize phylloquinone when provided with 1,4-dihydroxy-2-naphthoate, an intermediate in phylloquinone synthesis downstream of the OSB-CoA ligase reaction, overview
Cloning: gene AAE14, complementates an Escherichia coli mutant disrupted in the menE gene encoding the enzyme, and restores menaquinone biosynthesis
Names used: AAE14; acyl-activating enzyme 14; o-succinylbenzoyl-coenzyme A ligase; OSB-CoA ligase

Lu, X.; Zhou, R.; Sharma, I.; Li, X.; Kumar, G.; Swaminathan, S.; Tonge, P.J.; Tan, D.S. Stable analogues of OSB-AMP: potent inhibitors of MenE, the o-succinylbenzoate-CoA synthetase from bacterial menaquinone biosynthesis (2012), ChemBioChem, 13, 129-136.
Organisms: Escherichia coli, Mycobacterium tuberculosis, Staphylococcus aureus
Reaction and mechanism: ATP + 2-succinylbenzoate + CoA = AMP + diphosphate + 4-(2-carboxyphenyl)-4-oxobutanoyl-CoA (bi uni uni bi ping-pong kinetic mechanism) [Staphylococcus aureus, Escherichia coli, Mycobacterium tuberculosis]
Natural substrates and products: ATP + 2-succinylbenzoate + CoA -> AMP + diphosphate + 4-(2-carboxyphenyl)-4-oxobutanoyl-CoA [Staphylococcus aureus, Escherichia coli, Mycobacterium tuberculosis]
Cofactors: ATP [Staphylococcus aureus, Escherichia coli, Mycobacterium tuberculosis]
Inhibitors (-): 5'-([[(1E)-5-(2-carboxyphenyl)-5-oxopent-1-en-1-yl]sulfonyl]amino)-5'-deoxyadenosine [Escherichia coli, Mycobacterium tuberculosis, Staphylococcus aureus]; 5'-([[(1E)-5-(2-carboxyphenyl)pent-1-en-1-yl]sulfonyl]amino)-5'-deoxyadenosine [Escherichia coli, Mycobacterium tuberculosis, Staphylococcus aureus]; 5'-([[4-(2-carboxyphenyl)-4-oxobutanoyl]sulfamoyl]amino)-5'-deoxyadenosine [Escherichia coli, Mycobacterium tuberculosis, Staphylococcus aureus]; 5'-([[4-(2-carboxyphenyl)butanoyl]sulfamoyl]amino)-5'-deoxyadenosine [Escherichia coli, Mycobacterium tuberculosis, Staphylococcus aureus]; 5'-deoxy-5'-[([(1E)-5-[2-(methoxycarbonyl)phenyl]-5-oxopent-1-en-1-yl]sulfonyl)amino]adenosine [Escherichia coli, Mycobacterium tuberculosis, Staphylococcus aureus]; 5'-deoxy-5'-[([(1E)-5-[2-(methoxycarbonyl)phenyl]pent-1-en-1-yl]sulfonyl)amino]adenosine [Escherichia coli, Mycobacterium tuberculosis, Staphylococcus aureus]; 5'-deoxy-5'-[([4-[2-(methoxycarbonyl)phenyl]-4-oxobutanoyl]sulfamoyl)amino]adenosine [Escherichia coli, Mycobacterium tuberculosis, Staphylococcus aureus]; 5'-deoxy-5'-[([4-[2-(methoxycarbonyl)phenyl]butanoyl]sulfamoyl)amino]adenosine [Escherichia coli, Mycobacterium tuberculosis, Staphylococcus aureus]; 5'-O-([4-[2-(methoxycarbonyl)phenyl]-4-oxobutanoyl]sulfamoyl)adenosine [Escherichia coli, Mycobacterium tuberculosis, Staphylococcus aureus]; 5'-O-([4-[2-(methoxycarbonyl)phenyl]butanoyl]sulfamoyl)adenosine (hydrolytically unstable at the acyl sulfamate moiety) [Escherichia coli, Staphylococcus aureus]; 5'-O-([4-[2-(methoxycarbonyl)phenyl]butanoyl]sulfamoyl)adenosine [Mycobacterium tuberculosis]; 5'-O-[[4-(2-carboxyphenyl)-4-oxobutanoyl]sulfamoyl]adenosine [Escherichia coli]; 5'-O-[[4-(2-carboxyphenyl)-4-oxobutanoyl]sulfamoyl]adenosine (sulfonyladenosine analogue of the cognate reaction intermediate, o-succinylbenzoate-AMP, competitive inhibitor of mtMenE with respect to ATP and a noncompetitive inhibitor with respect to 2-succinylbenzoate) [Mycobacterium tuberculosis]; 5'-O-[[4-(2-carboxyphenyl)-4-oxobutanoyl]sulfamoyl]adenosine (sulfonyladenosine analogue of the cognate reaction intermediate, o-succinylbenzoate-AMP. Putative active site residues, Arg222 and Ser302, may interact with the 2-succinylbenzoate aromatic carboxylate and bind the 2-succinylbenzoate ketone oxygen, respectively, computational docking of 2-succinylbenzoate-AMP with the unliganded crystal structure of saMenE) [Staphylococcus aureus]; 5'-O-[[4-(2-carboxyphenyl)butanoyl]sulfamoyl]adenosine [Escherichia coli, Mycobacterium tuberculosis, Staphylococcus aureus]; structure-function relationship of o-succinylbenzoate-AMP sulfonyladenosine analogue inhibitors, overview [Mycobacterium tuberculosis]
Ki: 0.0054 mM for 5'-O-[[4-(2-carboxyphenyl)-4-oxobutanoyl]sulfamoyl]adenosine (versus ATP, pH and temperature not specified in the publication) [Mycobacterium tuberculosis]; 0.0112 mM for 5'-O-[[4-(2-carboxyphenyl)-4-oxobutanoyl]sulfamoyl]adenosine (versus 2-succinylbenzoate, pH and temperature not specified in the publication) [Mycobacterium tuberculosis]; 0.022 mM for 5'-O-[[4-(2-carboxyphenyl)-4-oxobutanoyl]sulfamoyl]adenosine (pH and temperature not specified in the publication) [Staphylococcus aureus]; 0.128 mM for 5'-O-[[4-(2-carboxyphenyl)-4-oxobutanoyl]sulfamoyl]adenosine (pH and temperature not specified in the publication) [Escherichia coli]
IC50: 0.00016 mM for 5'-([[(1E)-5-(2-carboxyphenyl)-5-oxopent-1-en-1-yl]sulfonyl]amino)-5'-deoxyadenosine (pH and temperature not specified in the publication) [Mycobacterium tuberculosis]; 0.0002 mM for 5'-([[4-(2-carboxyphenyl)-4-oxobutanoyl]sulfamoyl]amino)-5'-deoxyadenosine (pH and temperature not specified in the publication) [Mycobacterium tuberculosis]; 0.00024 mM for 5'-([[4-(2-carboxyphenyl)-4-oxobutanoyl]sulfamoyl]amino)-5'-deoxyadenosine (pH and temperature not specified in the publication) [Staphylococcus aureus]; 0.00033 mM for 5'-([[(1E)-5-(2-carboxyphenyl)-5-oxopent-1-en-1-yl]sulfonyl]amino)-5'-deoxyadenosine (pH and temperature not specified in the publication) [Staphylococcus aureus]; 0.00057 mM for 5'-([[(1E)-5-(2-carboxyphenyl)-5-oxopent-1-en-1-yl]sulfonyl]amino)-5'-deoxyadenosine (pH and temperature not specified in the publication) [Escherichia coli]; 0.00063 mM for 5'-([[4-(2-carboxyphenyl)-4-oxobutanoyl]sulfamoyl]amino)-5'-deoxyadenosine (pH and temperature not specified in the publication) [Escherichia coli]; 0.0057 mM for 5'-deoxy-5'-[([(1E)-5-[2-(methoxycarbonyl)phenyl]-5-oxopent-1-en-1-yl]sulfonyl)amino]adenosine (pH and temperature not specified in the publication) [Escherichia coli]; 0.0142 mM for 5'-O-([4-[2-(methoxycarbonyl)phenyl]-4-oxobutanoyl]sulfamoyl)adenosine (pH and temperature not specified in the publication) [Mycobacterium tuberculosis]; 0.0235 mM for 5'-deoxy-5'-[([4-[2-(methoxycarbonyl)phenyl]-4-oxobutanoyl]sulfamoyl)amino]adenosine (pH and temperature not specified in the publication) [Mycobacterium tuberculosis]; 0.0246 mM for 5'-O-([4-[2-(methoxycarbonyl)phenyl]-4-oxobutanoyl]sulfamoyl)adenosine (pH and temperature not specified in the publication) [Staphylococcus aureus]; 0.0316 mM for 5'-([[(1E)-5-(2-carboxyphenyl)pent-1-en-1-yl]sulfonyl]amino)-5'-deoxyadenosine (pH and temperature not specified in the publication) [Escherichia coli]; 0.0341 mM for 5'-deoxy-5'-[([4-[2-(methoxycarbonyl)phenyl]-4-oxobutanoyl]sulfamoyl)amino]adenosine (pH and temperature not specified in the publication) [Escherichia coli]; 0.038 mM for 5'-O-([4-[2-(methoxycarbonyl)phenyl]-4-oxobutanoyl]sulfamoyl)adenosine (pH and temperature not specified in the publication) [Escherichia coli]; 0.0457 mM for 5'-deoxy-5'-[([(1E)-5-[2-(methoxycarbonyl)phenyl]-5-oxopent-1-en-1-yl]sulfonyl)amino]adenosine (pH and temperature not specified in the publication) [Staphylococcus aureus]; 0.0544 mM for 5'-([[(1E)-5-(2-carboxyphenyl)pent-1-en-1-yl]sulfonyl]amino)-5'-deoxyadenosine (pH and temperature not specified in the publication) [Staphylococcus aureus]; 0.085 mM for 5'-([[4-(2-carboxyphenyl)butanoyl]sulfamoyl]amino)-5'-deoxyadenosine (pH and temperature not specified in the publication) [Staphylococcus aureus]; 0.101 mM for 5'-([[4-(2-carboxyphenyl)butanoyl]sulfamoyl]amino)-5'-deoxyadenosine (pH and temperature not specified in the publication) [Mycobacterium tuberculosis]; 0.106 mM for 5'-([[(1E)-5-(2-carboxyphenyl)pent-1-en-1-yl]sulfonyl]amino)-5'-deoxyadenosine (pH and temperature not specified in the publication) [Mycobacterium tuberculosis]; 0.117 mM for 5'-deoxy-5'-[([(1E)-5-[2-(methoxycarbonyl)phenyl]-5-oxopent-1-en-1-yl]sulfonyl)amino]adenosine (pH and temperature not specified in the publication) [Mycobacterium tuberculosis]; 0.2 mM for 5'-deoxy-5'-[([4-[2-(methoxycarbonyl)phenyl]-4-oxobutanoyl]sulfamoyl)amino]adenosine (pH and temperature not specified in the publication) [Staphylococcus aureus]; 0.2 mM for 5'-deoxy-5'-[([(1E)-5-[2-(methoxycarbonyl)phenyl]pent-1-en-1-yl]sulfonyl)amino]adenosine (pH and temperature not specified in the publication) [Staphylococcus aureus, Escherichia coli, Mycobacterium tuberculosis]; 0.2 mM for 5'-deoxy-5'-[([4-[2-(methoxycarbonyl)phenyl]butanoyl]sulfamoyl)amino]adenosine (pH and temperature not specified in the publication) [Staphylococcus aureus, Escherichia coli, Mycobacterium tuberculosis]
Function: the basic residue, Arg222, may interact with the aromatic carboxylate of 2-succinylbenzoate [Staphylococcus aureus, Escherichia coli, Mycobacterium tuberculosis]; physiological function (the enzyme is essential in Escherichia coli and is involved in menaquinone biosynthesis) [Escherichia coli]; physiological function (the enzyme is essential in Mycobacterium tuberculosis and is involved in menaquinone biosynthesis) [Mycobacterium tuberculosis]; physiological function (the enzyme is important in Mycobacterium tuberculosis) [Staphylococcus aureus]
Application: drug development (the enzyme is an attractive target for blocking menaquinone biosynthesis as an antibacterial strategy) [Escherichia coli, Mycobacterium tuberculosis]
Names used: MenE [Staphylococcus aureus, Escherichia coli, Mycobacterium tuberculosis]; o-succinylbenzoate-CoA synthetase [Staphylococcus aureus, Escherichia coli, Mycobacterium tuberculosis]; OSB-CoA synthetase [Staphylococcus aureus, Escherichia coli, Mycobacterium tuberculosis]

Chen, Y.; Sun, Y.; Song, H.; Guo, Z. Structural basis for the ATP-dependent configuration of adenylation active site in Bacillus subtilis o-succinylbenzoyl-CoA synthetase (2015), J. Biol. Chem., 290, 23971-23983 .
Organisms: Bacillus subtilis, Bacillus subtilis 168
Protein: menE (P23971) [Bacillus subtilis, Bacillus subtilis 168]
Reaction and mechanism: ATP + 2-succinylbenzoate + CoA = AMP + diphosphate + 4-(2-carboxyphenyl)-4-oxobutanoyl-CoA (the enzyme adopts an ordered bi uni uni bi ping-pong mechanism, which involves ATP as the first binding substrate and a large conformational change during the catalysis. In MenE catalysis, tight gripping interactions of the phosphate-binding loop (P-loop) with the ATP triphosphate moiety and an open-closed conformational change to form a compact adenylation active site create a new binding site for the carboxylate substrate. Analysis of the adenylation half-reaction in the domain alteration catalytic mechanism of the adenylateforming enzymes, open-closed conformational change in ATP configuration of the adenylation active site) [Bacillus subtilis]
Natural substrates and products: ATP + 2-succinylbenzoate + CoA -> AMP + diphosphate + 4-(2-carboxyphenyl)-4-oxobutanoyl-CoA [Bacillus subtilis, Bacillus subtilis 168]
Cofactors: ATP (binding structure and ATP-enzyme interaction analysis) [Bacillus subtilis]
Metals and ions: Mg2+ (required) [Bacillus subtilis]
KM: single-substrate kinetics [Bacillus subtilis]; 0.024 mM for ATP (pH 7.5, 24°C, recombinant wild-type enzyme) [Bacillus subtilis]; 0.044 mM for 2-succinylbenzoate (pH 7.5, 24°C, recombinant wild-type enzyme) [Bacillus subtilis]; 0.057 mM for 2-succinylbenzoate (pH 7.5, 24°C, recombinant mutant R382A) [Bacillus subtilis]; 0.066 mM for 2-succinylbenzoate (pH 7.5, 24°C, recombinant mutant R382K) [Bacillus subtilis]; 0.08 mM for 2-succinylbenzoate (pH 7.5, 24°C, recombinant mutant G157P) [Bacillus subtilis]; 0.087 mM for 2-succinylbenzoate (pH 7.5, 24°C, recombinant mutant T155A) [Bacillus subtilis]; 0.12 mM for 2-succinylbenzoate (pH 7.5, 24°C, recombinant mutant G154P) [Bacillus subtilis]; 0.14 mM for 2-succinylbenzoate (pH 7.5, 24°C, recombinant mutant T156A) [Bacillus subtilis]; 0.17 mM for CoA (pH 7.5, 24°C, recombinant mutant T155A/T156A) [Bacillus subtilis]; 0.21 mM for CoA (pH 7.5, 24°C, recombinant mutant T156A) [Bacillus subtilis]; 0.24 mM for CoA (pH 7.5, 24°C, recombinant wild-type enzyme) [Bacillus subtilis]; 0.25 mM for CoA (pH 7.5, 24°C, recombinant mutant G157P) [Bacillus subtilis]; 0.26 mM for CoA (pH 7.5, 24°C, recombinant mutant T152A) [Bacillus subtilis]; 0.27 mM for CoA (pH 7.5, 24°C, recombinant mutant G154P) [Bacillus subtilis]; 0.28 mM for 2-succinylbenzoate (pH 7.5, 24°C, recombinant mutant T155A/T156A) [Bacillus subtilis]; 0.41 mM for CoA (pH 7.5, 24°C, recombinant mutant T155A) [Bacillus subtilis]; 0.88 mM for 2-succinylbenzoate (pH 7.5, 24°C, recombinant mutant T152A) [Bacillus subtilis]; 2.3 mM for ATP (pH 7.5, 24°C, recombinant mutant T156A) [Bacillus subtilis]; 2.7 mM for CoA (pH 7.5, 24°C, recombinant mutant R382A) [Bacillus subtilis]; 3 mM for CoA (pH 7.5, 24°C, recombinant mutant R382K) [Bacillus subtilis]; 3.17 mM for ATP (pH 7.5, 24°C, recombinant mutant G157P) [Bacillus subtilis]; 3.3 mM for ATP (pH 7.5, 24°C, recombinant mutant T155A/T156A) [Bacillus subtilis]; 3.4 mM for ATP (pH 7.5, 24°C, recombinant mutant G154P) [Bacillus subtilis]; 3.5 mM for ATP (pH 7.5, 24°C, recombinant mutant T152A) [Bacillus subtilis]; 4.2 mM for ATP (pH 7.5, 24°C, recombinant mutant T155A) [Bacillus subtilis]; 4.67 mM for ATP (pH 7.5, 24°C, recombinant mutant R382K) [Bacillus subtilis]; 8.5 mM for ATP (pH 7.5, 24°C, recombinant mutant R382A) [Bacillus subtilis]
kcat: 0.045 s-1 for ATP (pH 7.5, 24°C, recombinant mutant T155A/T156A) [Bacillus subtilis]; 0.045 s-1 for 2-succinylbenzoate (pH 7.5, 24°C, recombinant mutant T155A/T156A) [Bacillus subtilis]; 0.05 s-1 for CoA (pH 7.5, 24°C, recombinant mutant T155A/T156A) [Bacillus subtilis]; 0.077 s-1 for ATP (pH 7.5, 24°C, recombinant mutant T155A) [Bacillus subtilis]; 0.103 s-1 for CoA (pH 7.5, 24°C, recombinant mutant T155A) [Bacillus subtilis]; 0.125 s-1 for 2-succinylbenzoate (pH 7.5, 24°C, recombinant mutant T155A) [Bacillus subtilis]; 0.135 s-1 for ATP (pH 7.5, 24°C, recombinant mutant T152A) [Bacillus subtilis]; 0.137 s-1 for 2-succinylbenzoate (pH 7.5, 24°C, recombinant mutant T152A) [Bacillus subtilis]; 0.145 s-1 for CoA (pH 7.5, 24°C, recombinant mutant T156A) [Bacillus subtilis]; 0.15 s-1 for 2-succinylbenzoate (pH 7.5, 24°C, recombinant mutant R382A) [Bacillus subtilis]; 0.162 s-1 for CoA (pH 7.5, 24°C, recombinant mutant R382K) [Bacillus subtilis]; 0.163 s-1 for ATP (pH 7.5, 24°C, recombinant mutant R382K) [Bacillus subtilis]; 0.206 s-1 for CoA (pH 7.5, 24°C, recombinant mutant T152A) [Bacillus subtilis]; 0.213 s-1 for ATP (pH 7.5, 24°C, recombinant mutant T156A) [Bacillus subtilis]; 0.213 s-1 for 2-succinylbenzoate (pH 7.5, 24°C, recombinant mutant T156A) [Bacillus subtilis]; 0.218 s-1 for ATP (pH 7.5, 24°C, recombinant mutant R382A) [Bacillus subtilis]; 0.228 s-1 for 2-succinylbenzoate (pH 7.5, 24°C, recombinant mutant R382K) [Bacillus subtilis]; 0.283 s-1 for CoA (pH 7.5, 24°C, recombinant mutant R382A) [Bacillus subtilis]; 1.65 s-1 for ATP (pH 7.5, 24°C, recombinant mutant G154P) [Bacillus subtilis]; 2.17 s-1 for CoA (pH 7.5, 24°C, recombinant mutant G154P) [Bacillus subtilis]; 2.17 s-1 for 2-succinylbenzoate (pH 7.5, 24°C, recombinant mutant G154P) [Bacillus subtilis]; 3 s-1 for ATP (pH 7.5, 24°C, recombinant mutant G157P) [Bacillus subtilis]; 4.3 s-1 for CoA (pH 7.5, 24°C, recombinant mutant G157P) [Bacillus subtilis]; 46.67 s-1 for 2-succinylbenzoate (pH 7.5, 24°C, recombinant mutant G157P) [Bacillus subtilis]; 105 s-1 for ATP (pH 7.5, 24°C, recombinant wild-type enzyme) [Bacillus subtilis]; 120 s-1 for 2-succinylbenzoate (pH 7.5, 24°C, recombinant wild-type enzyme) [Bacillus subtilis]; 121.7 s-1 for CoA (pH 7.5, 24°C, recombinant wild-type enzyme) [Bacillus subtilis]
Function: metabolism (o-succinylbenzoyl-CoA synthetase, or MenE, is an essential adenylate-forming enzyme in the menaquinone biosynthesis) [Bacillus subtilis]; in MenE catalysis, tight gripping interactions of the phosphate-binding loop (P-loop) with the ATP triphosphate moiety and an open-closed conformational change to form a compact adenylation active site create a new binding site for the carboxylate substrate, allowing revelation of the determinants of substrate specificities and in-line alignment of the two substrates for backside nucleophilic substitution reaction by molecular modeling, overview. The ATP-enzyme interaction is suggested to play a crucial catalytic role. positioning and catalytic role of a conserved lysine residue in stabilization of the transition state, molecular docking, overview [Bacillus subtilis]; physiological function (ATP-dependent configuration of adenylation active site in o-succinylbenzoyl-CoA synthetase) [Bacillus subtilis]
Variants: G154P (site-directed mutagenesis, the mutant shows the same stability and circular dichroism spectra as the wild-type enzyme, but reduced catalytic activity) [Bacillus subtilis]; G157P (site-directed mutagenesis, the mutant shows the same stability and circular dichroism spectra as the wild-type enzyme, but reduced catalytic activity) [Bacillus subtilis]; mutation of the P-loop residues hydrogen-bonded to ATP reveals a crucial catalytic role of ATP-enzyme interaction [Bacillus subtilis]; R382A (site-directed mutagenesis, the mutant shows the same stability and circular dichroism spectra as the wild-type enzyme, but reduced catalytic activity) [Bacillus subtilis]; R382K (site-directed mutagenesis, the mutant shows the same stability and circular dichroism spectra as the wild-type enzyme, but reduced catalytic activity) [Bacillus subtilis]; T152A (site-directed mutagenesis, the mutant shows the same stability and circular dichroism spectra as the wild-type enzyme, but reduced catalytic activity) [Bacillus subtilis]; T155A (site-directed mutagenesis, the mutant shows the same stability and circular dichroism spectra as the wild-type enzyme, but reduced catalytic activity) [Bacillus subtilis]; T155A/T156A (site-directed mutagenesis, the mutant shows the same stability and circular dichroism spectra as the wild-type enzyme, but reduced catalytic activity) [Bacillus subtilis]; T156A (site-directed mutagenesis, the mutant shows the same stability and circular dichroism spectra as the wild-type enzyme, but reduced catalytic activity) [Bacillus subtilis]
Subunits: homodimer [Bacillus subtilis]; structure motif sequence comparisons [Bacillus subtilis]
pH optimum: 7.5 (assay at) [Bacillus subtilis]
Temperature optimum: 24 °C (assay at) [Bacillus subtilis]
Crystal structure: purified enzyme BsMenE, hanging drop vapor diffusion method, 1:1 mixture of a solution of protein at 10 mg/ml and a reservoir solution at pH 6.15 containing 8.1% w/v PEG 8000, 0.09 M cacodylate/HCl, 0.144 M calcium acetate, 12.6% glycerol, 0.049 M sodium phosphate monobasic, and 0.091 M dibasic potassium phosphate, a BsMenE-ATP-Mg2-complex is grown within a week in a 1:1 mixture of a solution of 10 mg/ml BsMenE protein preincubated with 3 mM ATP and 5 mM MgCl2 and a reservoir solution at pH 7.7 containing 7.2% v/v ethylene glycol, 9.9% w/v PEG 8000, 0.09 M HEPES, 3.5% v/v 2-methyl-2,4-pentanediol, and 0.01 M acetate, and a BsMenE-AMP complex grown from an 1:1 mixture of a solution of 10 mg/ml BsMenE protein preincubated with 3 mM AMP and mixed with a reservoir solution at pH 7.5 containing 0.10 M HEPES, 10% w/v PEG 6000, 5% v/v 2-methyl-2,4-pentadiol, 16°C, X-ray diffraction structure determination and analysis at 1.98-2.82 A resolution [Bacillus subtilis]
Cloning: recombinant expression of His-tagged wild-type and mutant enzymes in Escherichia coli strain BL21(DE3) [Bacillus subtilis]
Purification: recombinant His-tagged wild-type and mutant enzymes from Escherichia coli strain BL21(DE3) by nickel affinity chromatography and gel filtration [Bacillus subtilis]
Application: drug development (o-succinylbenzoyl-CoA synthetase, or MenE, is an essential adenylate-forming enzyme targeted for development of antibiotics in the menaquinone biosynthesis) [Bacillus subtilis]
Names used: BsMenE [Bacillus subtilis]; MenE [Bacillus subtilis]; o-succinylbenzoyl-CoA synthetase [Bacillus subtilis]